Possible Homo sapiens genes, matched automatically to the figure's text: IL16, CXCR4, CXCL12, MT-CO2, IL1B

Caption: Lytic cycle proteins contribution to tumor initiation and tumor maintenance through enhanced survival, inflammation and immunomodulation. BHRF1 & BALF1, two viral orthologues of cellular Bcl-2, display anti-apoptotic functions protecting infected cells from death signals. Immunoevasion occurs through several mechanisms: BCRF1 (encoding a viral IL-10) and BARF1 contribute to reduced natural killer (NK) and cytotoxic T lymphocyte (CTL) responses as well as suppression of T cell activity through inhibition of IFN-γ. BILF1, BGLF5 and BNLF2a deregulate the HLA pathway to evade elimination of EBV infected cells. Also, BILF1 displays an interfering regulatory role upon CXCL12-dependent activation of CXCR4. Viral reactivation genes also importantly contribute to inflammation. Zta directly or indirectly enhances levels of IL-13, IL-8, CXC chemokine GRO, CCL4, IL-6, and IL-10. IL-6 and IL-10 are also increased by Rta. BLLF3 increases secretion of pro-inflammatory Th1 and Th17 cytokines and of IL-10. The resulting inflammatory microenvironment promotes tumor growth through autocrine/paracrine stimulation.
Paper: The Immunomodulatory Capacity of an Epstein-Barr Virus Abortive Lytic Cycle: Potential Contribution to Viral Tumorigenesis. Abigail Morales-Sánchez, et al. Cancers (Basel). 2018 Apr;10(4):98. PMC5923353, F1
Pathway figure: Lytic cycle proteins contribution to tumor initiation and tumor maintenance through enhanced survival, inflammation and immunomodulation
